Curated chemical-gene interactions, Comparative Toxicogenomics Database
Organism: Homo sapiens

The compound results in decreased activity of protein:
- CAT (PMID 15930895)

Interactions in context:
- Resveratrol inhibits the reaction [the compound results in decreased activity of CAT protein] (PMID 15930895)

Compound: selenium-cisplatin conjugate (MeSH C110743)
